Transport in Dehalococcoides
Subsystem of Islam2010_Dehalococcoides_Metabolism (BioModels MODEL1011080003), a genome-scale metabolic model of Dehalococcoides. It holds 33 reactions and 60 genes.

1. acetate transport inout via proton symport
   Acetate [extra_organism] + H [extra_organism] <=> Acetate [cytosol] + H [cytosol]

2. antimonite transporter via uniport
   Antimonite [cytosol] => Antimonite [extra_organism]
   Genes: 437

3. Arsenate transporter
   Arsenate [cytosol] => Arsenate [extra_organism]
   Genes: 437

4. arsenite transporter via uniport
   arsenite [cytosol] => arsenite [extra_organism]
   Genes: 248 or 437

5. ATPase
   ADP [cytosol] + Phosphate [cytosol] + 3 H [extra_organism] <=> ATP [cytosol] + 2 H [cytosol] + H2O [cytosol]
   Genes: 130 and 131 and 132 and 133 and 134 and 135 and 136 and 137

6. Cob 1 alamin transport via ABC system, EC 3.6.3.33
   ATP [cytosol] + H2O [cytosol] + Cob I alamin [extra_organism] => ADP [cytosol] + Cob I alamin [cytosol] + H [cytosol] + Phosphate [cytosol]
   Genes: (162 or 525) and (163 or 526) and (431 or 161 or 480 or 524)

7. citrate transport inout via proton symport
   Citrate [extra_organism] + H [extra_organism] <=> Citrate [cytosol] + H [cytosol]

8. CO2 transport out via diffusion
   CO2 [extra_organism] <=> CO2 [cytosol]

9. cobalt transport inout via permease no H
   Co2 [cytosol] <=> Co2 [extra_organism]
   Genes: 82 or 142

10. Copper transport via ABC system, EC 3.6.3.4
   ATP [cytosol] + H2O [cytosol] + Cu2 [extra_organism] => ADP [cytosol] + Cu2 [cytosol] + H [cytosol] + Phosphate [cytosol]
   Genes: 271

11. iron II transport via ABC system
   ATP [cytosol] + H2O [cytosol] + Fe2 [extra_organism] => ADP [cytosol] + Fe2 [cytosol] + H [cytosol] + Phosphate [cytosol]
   Genes: 387

12. L glutamine transport via ABC system, EC 3.6.3.21
   ATP [cytosol] + H2O [cytosol] + L Glutamine [extra_organism] => ADP [cytosol] + L Glutamine [cytosol] + H [cytosol] + Phosphate [cytosol]
   Genes: 81 and 80 and 79

13. betaine glycine betaine transport inout via proton symport
   Glycine betaine [extra_organism] + H [extra_organism] <=> Glycine betaine [cytosol] + H [cytosol]
   Genes: 344

14. H2O transport via diffusion
   H2O [extra_organism] <=> H2O [cytosol]

15. hydrogen transport
   H2 [cytosol] <=> H2 [extra_organism]

16. L isoleucine transport via ABC system
   ATP [cytosol] + H2O [cytosol] + L Isoleucine [extra_organism] => ADP [cytosol] + H [cytosol] + L Isoleucine [cytosol] + Phosphate [cytosol]
   Genes: 261 or (263 and 264 and 265 and 266 and 267)

17. L leucine transport via ABC system
   ATP [cytosol] + H2O [cytosol] + L Leucine [extra_organism] => ADP [cytosol] + H [cytosol] + L Leucine [cytosol] + Phosphate [cytosol]
   Genes: 261 or (263 and 264 and 265 and 266 and 267)

18. magnesium transport inout via permease no H
   Mg [cytosol] <=> Mg [extra_organism]
   Genes: 82 or 142

19. manganese transport via ABC system, EC 3.6.3.35
   ATP [cytosol] + H2O [cytosol] + Mn2 [extra_organism] => ADP [cytosol] + H [cytosol] + Mn2 [cytosol] + Phosphate [cytosol]
   Genes: 155 and 157 and 156

20. molybdate transport via ABC system, EC 3.6.3.29
   ATP [cytosol] + H2O [cytosol] + Molybdate [extra_organism] => ADP [cytosol] + H [cytosol] + Molybdate [cytosol] + Phosphate [cytosol]
   Genes: 496 and 497 and 498

21. nitrogen transport diffusion
   N2 [cytosol] <=> N2 [extra_organism]

22. ammonium transport via diffusion
   Ammonium [extra_organism] <=> Ammonium [cytosol]
   Genes: 291

23. nickel transport via ABC system, EC 3.6.3.24
   ATP [cytosol] + H2O [cytosol] + Ni2 [extra_organism] => ADP [cytosol] + H [cytosol] + Ni2 [cytosol] + Phosphate [cytosol]
   Genes: (382 or 138 or 436) and (383 or 435) and (384 or 434) and (385 or 433) and (432 or 386)

24. phosphate transport via ABC system, EC 3.6.3.27
   ATP [cytosol] + H2O [cytosol] + Phosphate [extra_organism] => ADP [cytosol] + H [cytosol] + 2 Phosphate [cytosol]
   Genes: 31 and 32 and 33 and 34

25. phosphate transport inout via proton symporter
   H [extra_organism] + Phosphate [extra_organism] <=> H [cytosol] + Phosphate [cytosol]
   Genes: 8

26. inorganic diphosphatase one proton translocation, EC 3.6.1.1
   H2O [cytosol] + Diphosphate [cytosol] => 2 Phosphate [cytosol] + H [extra_organism]
   Genes: 204 or 200

27. L proline transport inout via proton symport
   H [extra_organism] + L Proline [extra_organism] <=> H [cytosol] + L Proline [cytosol]
   Genes: 344

28. sulfate transport via ABC system, EC 3.6.3.25
   ATP [cytosol] + H2O [cytosol] + Sulfate [extra_organism] => ADP [cytosol] + H [cytosol] + Phosphate [cytosol] + Sulfate [cytosol]
   Genes: 213

29. thiosulfate transport via ABC system, EC 3.6.3.25
   ATP [cytosol] + H2O [cytosol] + Thiosulfate [extra_organism] => ADP [cytosol] + H [cytosol] + Phosphate [cytosol] + Thiosulfate [cytosol]
   Genes: 213

30. L valine transport via ABC system
   ATP [cytosol] + H2O [cytosol] + L Valine [extra_organism] => ADP [cytosol] + H [cytosol] + Phosphate [cytosol] + L Valine [cytosol]
   Genes: 261 or (263 and 264 and 265 and 266 and 267)

31. zinc transport in via ABC system
   ATP [cytosol] + H2O [cytosol] + Zinc [extra_organism] => ADP [cytosol] + H [cytosol] + Phosphate [cytosol] + Zinc [cytosol]
   Genes: 155 and 157 and 156

32. potassium transport inout via proton symport
   H [extra_organism] + K [extra_organism] <=> H [cytosol] + K [cytosol]
   Genes: 180 or 406

33. ammonium transport out via K antiport
   K [cytosol] + Ammonium [extra_organism] => Ammonium [cytosol] + K [extra_organism]
   Genes: 291

Genes: 437, 248, 130, 131, 132, 133, 134, 135, 136, 137, 162, 525, 163, 526, 431, 161, 480, 524, 82, 142, 271, 387, 81, 80, 79, 344, 261, 263, 264, 265, 266, 267, 180, 406, 155, 157, 156, 496, 497, 498, 291, 382, 138, 436, 383, 435, 384, 434, 385, 433, 432, 386, 31, 32, 33, 34, 8, 204, 200, 213